Drug: Naloxone hydrochloride (JP19/USP)
KEGG drug D01340
Also called: Evzio (TN); Narcan (TN)

## Properties
Formula: C19H21NO4. HCl
Exact mass: 363.1237
Mol weight: 363.83

## Efficacy
Respiratory stimulant, Opioid receptor antagonist

## Targets
OPRM1
OPRK1
OPRD1

## Pathways of the targets
Neuroactive ligand-receptor interaction (hsa04080)
Morphine addiction (hsa05032)

## Class
Analgesic
DG01586  Opioid receptor antagonist

## Products
NALOXONE HCI (HF Acquisition Co. LLC), NALOXONE HCL (HF Acquisition Co LLC), NALOXONE HYDROCHLORIDE (A-S Medication Solutions), NALOXONE HYDROCHLORIDE (A-S Medication Solutions), NALOXONE HYDROCHLORIDE (A-S Medication Solutions), NALOXONE HYDROCHLORIDE (A-S Medication Solutions), NALOXONE HYDROCHLORIDE (BPI Labs LLC), NALOXONE HYDROCHLORIDE (Baxter Healthcare Corporation), NALOXONE HYDROCHLORIDE (Civica), NALOXONE HYDROCHLORIDE (Eugia US LLC), NALOXONE HYDROCHLORIDE (Eugia US LLC), NALOXONE HYDROCHLORIDE (Eugia US LLC), NALOXONE HYDROCHLORIDE (Fresenius Kabi USA), NALOXONE HYDROCHLORIDE (HF Acquisition Co LLC), NALOXONE HYDROCHLORIDE (HF Acquisition Co LLC), NALOXONE HYDROCHLORIDE (HF Acquisition Co LLC), NALOXONE HYDROCHLORIDE (HF Acquisition Co LLC), NALOXONE HYDROCHLORIDE (HF Acquisition Co LLC), NALOXONE HYDROCHLORIDE (HF Acquisition Co LLC), NALOXONE HYDROCHLORIDE (HF Acquisition Co. LLC), NALOXONE HYDROCHLORIDE (HF Acquisition Co. LLC), NALOXONE HYDROCHLORIDE (HF Acquisition Co. LLC. DBA HealthFirst), NALOXONE HYDROCHLORIDE (Henry Schein), NALOXONE HYDROCHLORIDE (Henry Schein), NALOXONE HYDROCHLORIDE (Henry Schein), NALOXONE HYDROCHLORIDE (Hikma Pharmaceuticals USA), NALOXONE HYDROCHLORIDE (Hikma Pharmaceuticals USA), NALOXONE HYDROCHLORIDE (Hikma Pharmaceuticals USA), NALOXONE HYDROCHLORIDE (Hospira), NALOXONE HYDROCHLORIDE (Hospira), NALOXONE HYDROCHLORIDE (International Medication Systems), NALOXONE HYDROCHLORIDE (International Medication Systems), NALOXONE HYDROCHLORIDE (Lifestar Pharma LLC), NALOXONE HYDROCHLORIDE (Lifestar Pharma LLC), NALOXONE HYDROCHLORIDE (Medical Purchasing Solutions), NALOXONE HYDROCHLORIDE (Medical Purchasing Solutions), NALOXONE HYDROCHLORIDE (Medical Purchasing Solutions), NALOXONE HYDROCHLORIDE (Medical Purchasing Solutions), NALOXONE HYDROCHLORIDE (Medical Purchasing Solutions), NALOXONE HYDROCHLORIDE (Medical Purchasing Solutions), NALOXONE HYDROCHLORIDE (Medical Purchasing Solutions), NALOXONE HYDROCHLORIDE (Medical Purchasing Solutions), NALOXONE HYDROCHLORIDE (Medical Purchasing Solutions), NALOXONE HYDROCHLORIDE (Mylan Institutional LLC), NALOXONE HYDROCHLORIDE (Mylan Institutional LLC), NALOXONE HYDROCHLORIDE (Mylan Institutional LLC), NALOXONE HYDROCHLORIDE (NorthStar RxLLC), NALOXONE HYDROCHLORIDE (Par Health USA), NALOXONE HYDROCHLORIDE (ProPharma Distribution), NALOXONE HYDROCHLORIDE (ProPharma Distribution), NALOXONE HYDROCHLORIDE (Proficient Rx LP), NALOXONE HYDROCHLORIDE (REMEDYREPACK), NALOXONE HYDROCHLORIDE (Sina Health), NALOXONE HYDROCHLORIDE (Somerset Therapeutics), NALOXONE HYDROCHLORIDE (Somerset Therapeutics)

## Classification
Anatomical Therapeutic Chemical (ATC) classification > A ALIMENTARY TRACT AND METABOLISM > A06 DRUGS FOR CONSTIPATION > A06A DRUGS FOR CONSTIPATION > A06AH Peripheral opioid receptor antagonists > A06AH04 Naloxone
Anatomical Therapeutic Chemical (ATC) classification > V VARIOUS > V03 ALL OTHER THERAPEUTIC PRODUCTS > V03A ALL OTHER THERAPEUTIC PRODUCTS > V03AB Antidotes > V03AB15 Naloxone
USP drug classification > Anti-Addiction/Substance Abuse Treatment Agents > Opioid Reversal Agents > Naloxone
Therapeutic category of drugs in Japan > 2  Agents affecting individual organs > 22  Respiratory organ agents > 221  Respiratory stimulants > 2219  Others
Drug groups > Analgesic > DG01586  Opioid receptor antagonist > DG01155  Naloxone
Target-based classification of drugs > G Protein-coupled receptors > Rhodopsin family > Opioid > OPRM1
Target-based classification of drugs > G Protein-coupled receptors > Rhodopsin family > Opioid > OPRK1
Target-based classification of drugs > G Protein-coupled receptors > Rhodopsin family > Opioid > OPRD1
Drugs listed in the Japanese Pharmacopoeia > Chemicals
Rx-to-OTC switch list in the USA [br08315.html]

## Comment
Normorphine derivative
Therapeutic category: 2219
ATC code: A06AH04 V03AB15
Chemical structure group: DG01155
Product (DG01155): D01340<JP/US> D11620<US>
Product (mixture): D10250<US> D12492<US>

## Cross-references
CAS: 357-08-4
PubChem: 7848403
ChEBI: 31892
LigandBox: D01340
J-GLOBAL: J219.954H
